Reaction: 8,8a-Deoxyoleandolide + 2 NADPH + 2 H+ + 2 Oxygen <=> Oleandolide + 2 NADP+ + 3 H2O
KEGG reaction R06454

Equation:
8,8a-Deoxyoleandolide + 2 NADPH + 2 H+ + 2 Oxygen <=> Oleandolide + 2 NADP+ + 3 H2O

Compounds:
- H2O (C00001, H2O)
- NADPH (C00005, C21H30N7O17P3)
- NADP+ (C00006, C21H29N7O17P3)
- Oxygen (C00007, O2)
- H+ (C00080, H)
- 8,8a-Deoxyoleandolide (C11989, C20H36O6)
- Oleandolide (C11990, C20H34O7)

Substrate-product pairs:
- NADPH / NADP+ (RC00001)
- 8,8a-Deoxyoleandolide / Oleandolide (RC01524)

Pathways:
- Biosynthesis of 12-, 14- and 16-membered macrolides (map00522)
- Metabolic pathways (map01100)
- Biosynthesis of secondary metabolites (map01110)

Modules:
- Oleandomycin biosynthesis, malonyl-CoA + methylmalonyl-CoA => 8,8a-deoxyoleandolide => oleandomycin (M00775)

Orthologs:
- cytochrome P450 monooxygenase OleP (oleP, CYP107D, K16008)

Comment:
- cytochrome P450 monooxygenase,OleP
